NOSTRIN (Homo sapiens): relations recorded in Comparative Toxicogenomics Database
Gene-to-gene relations here were derived automatically, often by joining two papers through a shared chemical. They need not mean that one gene acts on the other.

NOSTRIN has its expression controlled by PPARA [PMID 19710929]; TGFB1 [PMID 30165855].
NOSTRIN is affected by 17beta-estradiol [PMID 30165855]; Arsenic [PMID 25304211]; CGP 52608 [PMID 28238834]; O-methyleugenol [PMID 32234424]; benzo[a]pyrene [PMID 27901495, 32234424]; cylindrospermopsin [PMID 24921660]; entinostat [PMID 27188386]; gallic acid [PMID 34408198]; hydrogen peroxide [PMID 20044591]; leflunomide [PMID 28988120]; menadione [PMID 20044591]; nickel atom [PMID 24768652, 25583101]; niclosamide [PMID 36318118]; pirinixic acid [PMID 19710929]; silicon dioxide [PMID 25895662]; sodium arsenite [PMID 25879800, 29301061]; sunitinib [PMID 31533062]; testosterone [PMID 33359661]; urethane [PMID 28818685]; zoledronic acid [PMID 24714768].
NOSTRIN is in a complex with RORA.